A drug

Properties:
Formula: C22H23FN4. HCl
Exact mass: 398.1674
Mol weight: 398.90

Efficacy:
Anti-ulcerative, Acid pump antagonist

Targets:
ATP4

Pathways of the targets:
Collecting duct acid secretion (hsa04966)
Gastric acid secretion (hsa04971)

Class:
Gastrointestinal agent
DG01975  Agents for peptic ulcer
DG01646  Proton pump inhibitor (PPI)

Name of this drug: Revaprazan hydrochloride (USAN)
KEGG drug D05722

Classification:
Drug groups > Gastrointestinal agent > DG01975  Agents for peptic ulcer > DG01646  Proton pump inhibitor (PPI)
Target-based classification of drugs > Enzymes > Hydrolases (EC3) > ATPase > ATP4

Comment:
Treatment of peptic ulcer, gastric ulcer, duodenal ulcer, and GERD
Potassium-competitive acid blocker (P-CAB)

Cross-references:
CAS: 178307-42-1
PubChem: 47207383
LigandBox: D05722
